MNXR179369: L-ASCORBATE-OXIDASE-RXN

Reaction: 2 L-dehydroascorbic acid = 2 L-ascorbate + O2
Not balanced or not checked.
Compounds:
- L-dehydroascorbic acid (MNXM1108062; chebi:27956), C6H6O6, charge 0, SMILES O=C1O[C@H]([C@@H](O)CO)C(=O)C1=O
- L-ascorbate (MNXM727871; chebi:38290), C6H7O6, charge -1, SMILES O=C1O[C@H]([C@@H](O)CO)C([O-])=C1O
- O2 (MNXM735438; chebi:15379), O2, charge 0, SMILES O=O

The same reaction in each source database:
- ModelSEED rxn30720 (L-ASCORBATE-OXIDASE-RXN; reac_462): O2 + 2 L-Ascorbate = 2 Dehydroascorbate
